Reaction: L-histidyl-[translation elongation factor 2] (MNXM1091308) + S-adenosyl-L-methionine (MNXM1363767) = 2-[(3S)-amino-3-carboxypropyl]-L-histidyl-[translation elongation factor 2] (MNXM1091309) + S-methyl-5'-thioadenosine (MNXM1101977)
Not balanced or not checked.
Compounds:
- L-histidyl-[translation elongation factor 2] (MNXM1091308; rheaG:9748)
- S-adenosyl-L-methionine (MNXM1363767; chebi:59789), C15H23N6O5S, charge 1, SMILES C[S+](CC[C@H]([NH3+])C(=O)[O-])C[C@H]1O[C@@H](N2C=NC3=C2N=CN=C3N)[C@H](O)[C@@H]1O
- 2-[(3S)-amino-3-carboxypropyl]-L-histidyl-[translation elongation factor 2] (MNXM1091309; rheaG:9749)
- S-methyl-5'-thioadenosine (MNXM1101977; chebi:17509), C11H15N5O3S, charge 0, SMILES CSC[C@H]1O[C@@H](N2C=NC3=C2N=CN=C3N)[C@H](O)[C@@H]1O

The same reaction in each source database:
- Rhea: L-histidyl-[translation elongation factor 2] + S-adenosyl-L-methionine = 2-[(3S)-amino-3-carboxypropyl]-L-histidyl-[translation elongation factor 2] + S-methyl-5'-thioadenosine + H(+)

Names: 2-(3-amino-3-carboxypropyl)histidine synthase
EC numbers: 2.5.1.108 (2-(3-amino-3-carboxypropyl)histidine synthase)
Source identifiers: Rhea 36783
MetaNetX MNXR167204
